Caption: Pausing can serve as a mechanism to integrate multiple signaling events. TFs can stimulate initiation, elongation, or both. (A) When a signal responsive activator only stimulates elongation, for example, by recruiting P-TEFb, activation does not occur since polymerases were not initiated at the promoter prior to the TF binding. (B) If a signaling pathway and TF stimulates initiation only, then polymerases will pause proximally. Low levels of pause escape, possibly stimulated by Mediator-dependent P-TEFb recruitment, establishes a basal level of transcription. (C) When both signals are active, high levels of initiation and pause escape lead to robust transcriptional activation. By altering the level of input from either signaling pathway, the cell can fine tune the transcription levels of genes.
Paper: Promoter-proximal pausing of RNA polymerase II: a nexus of gene regulation. Leighton Core, et al. Genes Dev. 2019 Aug 1;33(15-16):960-982. PMC6672056, F4
Pathway figure: Pausing can serve as a mechanism to integrate multiple signaling events
